Multi‐pronged framework for the discovery and validation of mitochondrial‐related AD biomarkers through integrative multi‐omics analysis
Integrated Multi‐Omics Analysis and Cross‐Model Validation Reveal Mitochondrial Signatures in Alzheimer's Disease. Xuan Xu, et al. CNS Neurosci Ther. 2025 Oct;31(10). PMC12559030, F1

A multi‐pronged framework for the discovery and validation of mitochondrial‐related AD biomarkers through integrative multi‐omics analysis. The study begins with a large‐scale data integration phase, utilizing the ROSMAP cohort as the discovery dataset for four omics types (genotyping, DNA methylation, transcriptomics, miRNA) and the ADNI cohort for independent validation. This foundational data was then channeled into a comprehensive analytical pipeline, featuring differential expression analysis and an ensemble of 10 machine learning algorithms. The primary goal of this computational phase was to identify robust mitochondrial‐related biomarkers associated with AD risk and brain resilience. To elucidate the biological mechanisms underlying these biomarkers, we constructed a ceRNA regulatory network, revealing intricate mitochondrial‐associated pathways. To bridge the gap from computational prediction to biological reality, we initiated a two‐tiered validation process. First, the dysregulation of key gene signatures was confirmed in vivo in an AD mouse model via RNA‐Seq, establishing their relevance in a complex organismal context. Next, to specifically probe the predicted link to mitochondrial dysfunction at a cellular level, we established an in vitro oxidative stress model in HT22 hippocampal cells using H2O2. This allowed for the direct functional assessment of mitochondrial health through key indicators like reactive oxygen species (ROS) and membrane potential. This holistic approach—from human cohort data to animal models and finally to cellular assays—not only deepens our understanding of the AD molecular landscape but also provides a validated foundation for identifying novel therapeutic targets
